A compound

Properties
* Formula: C6H5Cl3O
* Exact mass: 197.9406
* Mol weight: 199.46

Reactions
* 1,3,4,6-Tetrachloro-1,4-cyclohexadiene + H2O <=> this compound + Hydrochloric acid (R05369, EC 3.8.1.5)
* this compound + H2O <=> 2,5-Dichloro-2,5-cyclohexadiene-1,4-diol + Hydrochloric acid (R05370, EC 3.8.1.5)
* this compound <=> 2,5-Dichlorophenol + Hydrochloric acid (R05484)

Pathways
* Chlorocyclohexane and chlorobenzene degradation (map00361)
* Microbial metabolism in diverse environments (map01120)

The compound described above: 2,4,5-Trichloro-2,5-cyclohexadiene-1-ol
KEGG compound C06598
Also called: 1-Hydroxyl-2,4,5-trichloro-2,5-cyclohexadiene

Cross-references
* PubChem: 8824
* ChEBI: 28989
* NIKKAJI: J1.263.658J
